Nod-like Receptors: Critical Intracellular Sensors for Host Protection and Cell Death in Microbial and Parasitic Infections
Nod-like Receptors: Critical Intracellular Sensors for Host Protection and Cell Death in Microbial and Parasitic Infections. Abdulkareem Olarewaju Babamale, et al. Int J Mol Sci. 2021 Nov;22(21):11398. PMC8584118, F3

The interplay between the principal molecules of pyroptosis and NOD-like receptors: Caspase 1, GSDMD, IL-1β, IL-18, caspase 11 and IFN-I are principal mediators of pyroptosis. Caspase 1 and 11 cleave GSDMD and the N-terminal GSDMD loads onto the plasma membrane to form a pore and promotes the release of IL-1β and IL-18. The inflammasome NLRs are the upstream sensors for caspase 1 activation via their complex formation with ASC and transcriptional basal level of ASC, inflammasomes, such as NLRP3, caspase 11 and immature cytokines (pro-IL1β and pro-IL18), are upregulated along with NF-κB induced downstream of TLRs, CLRs, TNFR and NODosome signaling pathways. Cytosolic recognition of pathogens by interferon-related receptors, such as TLR3, TLR7 and RIG-I, also induce IFN-I production, which can prime NLRP6 for caspase 11 activation, and then caspase 11 further enhances the caspase 1-mediated pyroptosis. Members of regulatory NLRs act to suppress the pathway of each critical molecule; for instance, NLRP12 and NLRX1 interfere with RIG-I signaling cascade, canonical and noncanonical NF-κB pathways. TLRs, Toll-like receptors; CLRs, C-type lectin receptors; TNFR, Tumor necrosis factor receptor 1; RIG-I, Retinoic acid-inducible gene I; TLR3/7, Toll-like receptor 3/7; IFNs, Type 1 interferon; NOD1/2, Nucleotide-binding oligomerization domain-containing protein 1/2; NLRP1/3/6/12, NOD-like receptor family pyrin domain-containing 1/3/6/12; NLRX1, Nucleotide-binding oligomerization domain, leucine-rich repeat containing X1; IRF3, Interferon regulatory factor 3; ASC, Adapter apoptosis-associated speck-like; GSDMD, Uncleaved Gasdermin-D; N-GSDMD, Cleaved N-terminal Gasdermin-D.

Possible Homo sapiens genes, matched automatically to the figure's text: NOD2, NOD1, NLRP12, TLR3, TLR7, IL18, IL1B, NLRX1, IRF3, NLRP6, DHX15, GSDMD, NLRP3, NLRP1, NLRC4
Possible Mus musculus genes, matched automatically to the figure's text: Nod2, Nod1, Nlrp12, Tlr3, Tlr7, Il18, Il1b, Nlrx1, Irf3, Nlrp6, Dhx15, Gsdmd, Nlrp3, Nlrc4
